Reaction: H2O + ABZ-SAVLQSGK(DNP)-NH2 <-> ABZ-SAVLQ + SGK(DNP)-NH2 (SABIO-RK)

SARS coronavirus: SARS coronavirus main proteinase (EC 3.4.22.69), rep (P0C6X7), 1a (P0C6U8). Source: Increase of SARS-CoV 3CL peptidase activity due to macromolecular crowding effects in the milieu composition (PMID 21087086).
  - ABZ-SAVLQSGK(DNP)-NH2 + H2O => ABZ-SAVLQ + SGK(DNP)-NH2; activated by Sodium sulfate; rate law Michaelis-Menten; recombinant; pH 7.5, 25 °C; concentration(Sodium sulfate) 1 M, Km(ABZ-SAVLQSGK(DNP)-NH2) 1.6e-06 ± 3e-07 M, kcat 0.11 ± 0.003 s^-1, kcat/Km(ABZ-SAVLQSGK(DNP)-NH2) 6.9e+04 M^-1 s^-1, concentration(unknown compound) 5e-08 M
  - ABZ-SAVLQSGK(DNP)-NH2 + H2O => ABZ-SAVLQ + SGK(DNP)-NH2; rate law Michaelis-Menten; recombinant; pH 7.5, 25 °C; concentration(unknown compound) 4.8e-07 M, kcat/Km(ABZ-SAVLQSGK(DNP)-NH2) 310 M^-1 s^-1, kcat 0.004 ± 0.001 s^-1, Km(ABZ-SAVLQSGK(DNP)-NH2) 1.36e-05 ± 4e-06 M